RAP1GDS1 (Homo sapiens): relations recorded in NCI Pathway Interaction Database
The pairs below are inferred automatically from reactions and complexes. Any citations are for those, not for the pair itself.

RAP1GDS1 changes the state of RAC1 [PMID 7753201, 7980444, 8276860, 8297393, 8352776, 8643598 and 59 more].